Pathway figure: Fueling Ras
Paper: Exploiting the bad eating habits of Ras-driven cancers. Eileen White. Genes Dev. 2013 Oct 1;27(19):2065-2071. PMC3850091, F1

Caption: Fueling Ras. Ras-driven cancer cells alter glucose and glutamine metabolism and activate scavenging and self-cannibalization to supply metabolic pathways. Red indicates processes modulated by or required for Ras. (HBS) Hexosamine biosynthesis pathway; (ME1) malic enzyme 1; (MDH1) malate dehydrogenase; (GOT1) aspartate/glutamate–oxaloacetate transaminase 1; (OAA) oxaloacetate; (GLS1) glutaminase; (GLU) glutamate; (SBS) serine biosynthesis; (ROS) reactive oxygen species; (NABS) nucleic acid biosynthesis; (FAO) fatty acid oxidation.
